MNXR107372: L-pipecolate:(acceptor) 1,6-oxidoreductase

Reaction: Reduced acceptor (MNXM1102419) + L-1-piperideine-6-carboxylate (MNXM748) = L-pipecolate (MNXM684) + Acceptor (MNXM8975)
Not balanced or not checked.
Compounds:
- Reduced acceptor (MNXM1102419; keggC:C00030)
- L-1-piperideine-6-carboxylate (MNXM748; chebi:58769), C6H8NO2, charge -1, SMILES O=C([O-])[C@@H]1CCCC=N1
- L-pipecolate (MNXM684; chebi:61185), C6H11NO2, charge 0, SMILES O=C([O-])[C@@H]1CCCC[NH2+]1
- Acceptor (MNXM8975; keggC:C00028)
EC numbers: 1.5.99.3 (L-pipecolate dehydrogenase)

The same reaction in each source database:
- KEGG R02206 (L-pipecolate:(acceptor) 1,6-oxidoreductase): L-Pipecolate + Acceptor <=> (S)-2,3,4,5-Tetrahydropyridine-2-carboxylate + Reduced acceptor
